EC 2.3.1.21: carnitine O-palmitoyltransferase (BRENDA) (part 1 of 12)
Reaction: palmitoyl-CoA + L-carnitine = CoA + L-palmitoylcarnitine
Class: Transferases > Acyltransferases > Transferring groups other than aminoacyl groups
Synonyms: acylcarnitine transferase, carnitine O-palmitoyltransferase, carnitine O-palmitoyltransferase I, carnitine palmitoyl transferase 1, carnitine palmitoyl transferase 1A, carnitine palmitoyl transferase-1A, carnitine palmitoyl transferase-I, carnitine palmitoyl-transferase-1c, carnitine palmitoyltransferae 1A, carnitine palmitoyltransferase, carnitine palmitoyltransferase 1, carnitine palmitoyltransferase 1A, carnitine palmitoyltransferase 1B, carnitine palmitoyltransferase 2, carnitine palmitoyltransferase I, carnitine palmitoyltransferase I activity, carnitine palmitoyltransferase IA, carnitine palmitoyltransferase II, carnitine palmitoyltransferase-1, carnitine palmitoyltransferase-1c, carnitine palmitoyltransferase-A, carnitine palmitoyltransferase-I, carnitine palmitoyltransferases 2, CPT, CPT I, CPT IA, CPT Ialpha1a, CPT Ialpha1b, CPT Ialpha2a, CPT Ibeta, CPT II, CPT-1, CPT-2, CPT-A, CPT-B, CPT-Ialpha, CPT-IL, CPT1, CPT1-A, CPT1-B, CPT1-C, CPT1A, CPT1B, CPT1c, CPT2, CPTi, CPTI beta, CPTII, CPTo, L-carnitine palmitoyltransferase, L-CPT 1, L-CPT1, M-CPT 1, M-CPTI, muscle carnitine palmitoyltransferase I, palmitoylcarnitine transferase, palmitoyltransferase, carnitine
KEGG pathways: Fatty acid degradation
MetaCyc pathways: mitochondrial L-carnitine shuttle
BRENDA pathways: carnitine metabolism

Protein:
- Bos taurus, Rattus norvegicus, Homo sapiens, Gallus gallus, Cavia porcellus, Ovis aries, Mus musculus, Platyrrhini, no activity in Pichia pastoris, Sus scrofa, Canis lupus familiaris, Felis catus, Oncorhynchus mykiss, Macrobrachium borellii, Drosophila melanogaster, Zonotrichia albicollis [Fiol 1984, Derrick 1986, Sekas 1992, Clarke 1981, Miyazawa 1983, Fiol 1988, Zierz 1987, Ishii 1985, Murthy 1990a, Halperin 1979, Ramsay 1991, Chung 1992, Gavino 1991, Murthy 1990b, Gandour 1988, Kashfi 1991, Brindle 1985b, Bartlett 1984, Cook 1984, Brosnan 1973, Pande 1986, Stephens 1983, McCormick 1983a, McCormick 1983b, Finocchiaro 1990]
- further papers [Declercq 1987, Woeltje 1990b, Lund 1987, Kopec 1973, Woldegiorgis 1985, Singh 1995, De Vries 1997, Eaton 2001, Nicot 2002, Bieber 1986, Zhu 2003, Broadway 2003, Lin 2003, Shin 2006, Lyvers Peffer 2007, Lin 2005, Morash 2008, Sierra 2008, Kuroda 2007, Sadana 2007, Yamazaki 2008, Matsuo 2010, Akkaoui 2009, Rufer 2009, Lavarias 2009]
- further papers [Morash 2009, Relat 2009, Roomets 2008, Zammit 2008, Price 2010, Wolfgang 2008, Xi 2008, Bi 2009, Sharma 2010, Greenberg 2009, Lin 2010, Price 2011, Hada 2014, Setoyama 2013, Console 2014]
- 2 enzyme forms: inner membrane enzyme in mitochondria and soluble enzyme from peroxisomes; Bos taurus [Ramsay 1988]
- 2 isoforms CPTo (I) and CPTi (II); Pisum sativum [Masterson 2000]
- 2 isoforms L-CPT I and M-CPT I; Mesocricetus auratus, Mus musculus, Rattus norvegicus [Brown 1997, Jackson 2000]
- 2 isoforms L-CPT I and M-CPT I; 2 isoforms of CPT I in heart mitochondria, liver L-CPT I, skeletal muscle M-CPT I; Rattus norvegicus [Eaton 2001]
- 2 isoforms M-CPT I and L-CPT I; Homo sapiens [Brown 1997]
- 2 isoforms of CPT I in heart mitochondria, liver L-CPT I, skeletal muscle M-CPT I; enzyme form CPT I; Rattus norvegicus [Weis 1994]
- 2 isoforms of CPT I in liver mitochondria, liver L-CPT I, skeletal muscle M-CPT I; Sus scrofa [Nicot 2001]
- Burm., grasshopper; Valanga nigricornis [Lee 1983]
- C57BL/6J mice; Mus musculus, Mus musculus C57/BL6J [Shin 2006]
- CPT A, enzyme form on outer surface of the inner mitochondrial membrane, CPT B on the inner surface; Bos taurus [Hoppel 1982]
- CPT I; Ovis aries, Sus scrofa [Brindle 1985a, Schmidt 1998]
- CPT II; Bos taurus [Nic a'Bhaird 1998]
- CPT II deficient mutant; Homo sapiens [Haap 2002]
- CPT II; CPT I; Homo sapiens [Hertel 1999]
- Chinese sucker; Myxocyprinus asiaticus [Liu 2014]
- Japanese population, isozymes CPT1 and CPT2; Homo sapiens [Tamaoki 2002]
- L-CPT I; Rattus norvegicus [Prip-Buus 1998]
- M-CPT I; Homo sapiens [Zhu 1997]
- Sprague-Dawley rats, tissue-specific isozymes L-CPT1 and M-CPT1; Rattus norvegicus [Doh 2005]
- Wistar rat; Rattus norvegicus [Kuroda 2007]
- calf; Bos taurus [Halperin 1979]
- embryo; Gallus gallus [Ishii 1987]
- enzyme form CPT I; Rattus norvegicus [Morillas 2001, Kolodziej 1990, Woldegiorgis 1992, Paulson 1984, Saggerson 1982, Kashfi 1994, McGarry 2000]
- enzyme form CPT I; Walker 256 tumour rat; Rattus norvegicus [Colquhoun 2002]
- enzyme form CPT I; enzyme form CPT II; Rattus norvegicus [Ghadiminejad 1990, De Vries 1997]
- enzyme form CPT II; Rattus norvegicus [Woeltje 1990a, Ghadiminejad 1989, Johnson 1995]
- enzyme forms CPT I and CPT II; Bos taurus [Brosnan 1973]
- enzyme forms CPTi and CPTo; Bos taurus [Kerner 1990]
- enzyme forms CPTo and CPTi from outer and inner mitochondrial membrane; Rattus norvegicus [Murthy 1987, Brady 1987, Bergstrom 1980]
- gene CPT IB; Homo sapiens [Bruce 2007]
- gene cpt1c, brain-specific isozyme CPT1c; Mus musculus [Wolfgang 2006]
- grass carp; Ctenopharyngodon idella [Hu 2015]
- isozyme CPT1A; Homo sapiens [Lopez-Vinas 2007]
- isozyme M-CPT I; Homo sapiens [Liu 2005]
- isozymes L-CPT1 and M-CPT1; Homo sapiens, Rattus norvegicus [Kuhajda 2007]
- male C57BL/6J mice, tissue-specific isozymes L-CPT1 and M-CPT1; Mus musculus [Bentebibel 2006]
- male Sprague-Dawley rat; Rattus norvegicus [Sorokina 2007]
- male Sprague-Dawley rats, tissue-specific isozymes L-CPT I and M-CPT I; Rattus norvegicus [Bentebibel 2006]
- male wistar rat; Rattus norvegicus [Okere 2007]
- obese NIDDM patients; Homo sapiens [Ratheiser 1991]
- ox; Bos taurus [Ramsay 1987]
- recombinant liver CPT I; Rattus norvegicus [Abo-Hashema 2001]
- tissue-specific isozymes L-CPT1 and M-CPT1; Homo sapiens [Bentebibel 2006]
- A0A0A7ECG5 (blunt snout bream); Megalobrama amblycephala [Lu 2016]
- CPT1A (A0A0F8C7P8) (isoform CPT1a); Larimichthys crocea [Wang 2019]
- Cpt1a (P32198); Rattus norvegicus [Napal 2003, Morillas 2003, Kerner 2004]
- Cpt1a (P32198) (iisoform CPT1a); Rattus norvegicus [Lee 2011]
- Cpt1a (P32198) (isoform CPT1a); Rattus norvegicus [Hostetler 2011]
- CPT1A (P50416); Homo sapiens [Pucci 2016, Calderon-Dominguez 2016]
- CPT1A (P50416) (isoform CPT1a); Homo sapiens [Yao 2018]
- Cpt1b (Q63704) (isoform CPT1b); Rattus norvegicus [Hada 2012]

References:
[Morillas 2001] Morillas, M.; Gomez-Puertas, P.; Roca, R.; Serra, D.; Asins, G.; Valencia, A.; Hegardt, F.G. Structural model of the catalytic core of carnitine palmitoyltransferase I and carnitine octanoyltransferase (COT). Mutation of CPT 1 histidine 473 and alanine 381 and COT alanine 238 impairs the catalytic activity (2001), J. Biol. Chem., 276, 45001-45008.
[Fiol 1984] Fiol, C.J.; Bieber, L.L. Sigmoid kinetics of purified beef heart mitochondrial carnitine palmitoyltransferase. Effect of pH and malonyl-CoA (1984), J. Biol. Chem., 259, 13084-13088.
[Derrick 1986] Derrick, J.P.; Tubbs, P.K.; Ramsay, R.R. Purification and properties of an easily solubilized L-carnitine palmitoyltransferase from beef liver mitochondria (1986), Biochem. Soc. Trans., 14, 698.
[Sekas 1992] Sekas, G.; Paul, H.S. Inhibition of carnitine acyltransferase activities by bile acids in rat liver peroxisomes (1992), Biochim. Biophys. Acta, 1125, 396-402.
[Clarke 1981] Clarke, P.R.H.; Bieber, L.L. Isolation and purification of mitochondrial carnitine octanoyltransferase activities from beef heart (1981), J. Biol. Chem., 256, 9861-9868.
[Ramsay 1988] Ramsay, R.R. The soluble carnitine palmitoyltransferase from bovine liver. A comparison with the enzymes from peroxisomes and from the mitochondrial inner membrane (1988), Biochem. J., 249, 239-245.
[Ramsay 1987] Ramsay, R.R.; Derrick, J.P.; Friend, A.S.; Tubbs, P.K. Purification and properties of the soluble carnitine palmitoyltransferase from bovine liver mitochondria (1987), Biochem. J., 244, 271-278.
[Miyazawa 1983] Miyazawa, S.; Ozaka, H.; Osumi, T.; Hashiomoto, T. Purification and properties of carnitine octanoyltransferase and carnitine palmitoyltransferase from rat liver (1983), J. Biochem., 94, 529-542.
[Fiol 1988] Fiol, C.J.; Bieber, L.L. Effects of octylglucoside and Triton X-100 on the kinetics and specificity of carnitine palmitoyltransferase (1988), Lipids, 23, 120-125.
[Lee 1983] Lee, C.W.; Tan, C.H. Hexokinase and carnitine palmitoyltransferase activities in flight muscles of grashopper Valanga nigricornis (Burm.) (1983), Comp. Biochem. Physiol. B, 74, 791-792.
[Brindle 1985a] Brindle, N.P.J.; Zammit, V.A.; Pogson, C.I. Inhibition of sheep liver carnitine palmitoyltransferase by methylmalonyl-CoA (1985), Biochem. Soc. Trans., 13, 880-881.
[Zierz 1987] Zierz, S.; Engel, A.G. Different sites of inhibition of carnitine palmitoyltransferase by malonyl-CoA, and by acetyl-CoA and CoA, in human skeletal muscle (1987), Biochem. J., 245, 205-209.
[Ishii 1985] Ishii, S.; Ishii, H.; Suga, T. The presence of peroxisomal carnitine palmitoyltransferase in chick embryo liver (1985), J. Biochem., 98, 747-755.
[Murthy 1987] Murthy, M.S.R.; Pande, S.V. Some differences in the properties of carnitine palmitoyltransferase activities of the mitochondrial outer and inner membranes (1987), Biochem. J., 248, 727-733.
[Murthy 1990a] Murthy, M.S.R.; Pande, S.V. Characterization of a solubilized malonyl-CoA-sensitive carnitine palmitoyltransferase from the mitochondrial outer membrane as a protein distinct from the malonyl-CoA-insensitive carnitine palmitoyltransferase of the inner membrane (1990), Biochem. J., 268, 599-604.
[Halperin 1979] Halperin, M.L.; Pande, S.V. Fatty acyl group transport into mitochondria: carnitine palmitoyl transferases EC 2.3.1.23 and the carnitine-acylcarnitine translocase (1979), Methods Enzymol., 56, 368-378.
[Hoppel 1982] Hoppel, C.L. Carnitine and carnitine palmitoyltransferase in fatty acid oxidation and ketosis (1982), Fed. Proc., 41, 2853-2857.
[Kolodziej 1990] Kolodziej, M.P.; Zammit, V.A. Sensitivity of inhibition of rat liver mitochondrial outer-membrane carnitine palmitoyltransferase by malonyl-CoA to chemical- and temperature-induced changes in membrane fluidity (1990), Biochem. J., 272, 421-425.
[Ramsay 1991] Ramsay, R.R.; Mancinelli, G.; Arduini, A. Carnitine palmitoyltransferase in human erythrocyte membrane. Properties and malonyl-CoA sensitivity (1991), Biochem. J., 275, 685-688.
[Woeltje 1990a] Woeltje, K.F.; Esser, V.; Weis, B.C.; Sen, A.; Cox, W.F.; McPaul, M.J.; Slaughter, C.A.; Foster, D.W.; McGarry, J.D. Cloning, sequencing, and expression of a cDNA encoding rat liver mitochondrial carnitine palmitoyltransferase II (1990), J. Biol. Chem., 265, 10720-10725.
[Chung 1992] Chung, C.H.; Woldegiorgis, G.; Dai, G.; Shrago, E.; Bieber, L.L. Conferral of malonyl coenzyme A sensitivity to purified rat heart mitochondrial carnitine palmitoyltransferase (1992), Biochemistry, 31, 9777-9783.
[Kerner 1990] Kerner, J.; Bieber, L. Isolation of a malonyl-CoA-sensitive CPT/beta-oxidation enzyme complex from heart mitochondria (1990), Biochemistry, 29, 4326-4334.
[Ghadiminejad 1990] Ghadiminejad, I.; Saggerson, E.D. Carnitine palmitoyltransferase (CPT2) from liver mitochondrial inner membrane becomes inhibitable by malonyl-CoA if reconstituted with outer membrane malonyl-CoA binding protein (1990), FEBS Lett., 269, 406-408.
[Gavino 1991] Gavino, G.R.; Gavino, V.C. Rat liver outer mitochondrial carnitine palmitoyltransferase activity towards long-chain polyunsaturated fatty acids and their CoA esters (1991), Lipids, 26, 266-270.
[Woldegiorgis 1992] Woldegiorgis, G.; Fibich, B.; Contreras, L.; Shrago, E. Restoration of malonyl-CoA sensitivity of soluble rat liver mitochondria carnitine palmitoyltransferase by reconstitution with a partially purified malonyl-CoA binding protein (1992), Arch. Biochem. Biophys., 295, 348-351.
[Ghadiminejad 1989] Ghadiminejad, I.; Saggerson, D. A simple method for the purification of carnitine palmitoyl transferase 2 from rat liver (1989), Biochem. Soc. Trans., 17, 348-349.
[Murthy 1990b] Murthy, M.S.R.; Ramsay, R.R.; Pande, S.V. Carnitine analogues and carnitine palmitoyltransferases (1990), Biochem. Soc. Trans., 18, 604-605.
[Ishii 1987] Ishii, S.; Ishii, H.; Watanabe, T.; Suga, T. Purification and properties of peroxisomal carnitine palmitoyltransferase in chick embryo liver (1987), Biochim. Biophys. Acta, 924, 530-542.
[Gandour 1988] Gandour, R.D.; Colucci, W.J.; Stelly, T.C.; Brady, P.S.; Brady, L.J. Hemipalmitoylcarnitinium, a strong competitive inhibitor of purified hepatic carnitine palmitoyltransferase (1988), Arch. Biochem. Biophys., 267, 515-520.
[Kashfi 1991] Kashfi, K.; Cook, G.A. Malonyl-CoA inhibits proteolysis of carnitine palmitoyltransferase (1991), Biochem. Biophys. Res. Commun., 178, 600-605.
[Brindle 1985b] Brindle, N.P.J.; Zammit, V.A.; Pogson, C.I. Regulation of carnitine palmitoyltransferase activity by malonyl-CoA in mitochondria from sheep liver, a tissue with a low capacity for fatty acid synthesis (1985), Biochem. J., 232, 177-182.
[Brady 1987] Brady, P.S.; Dunker, A.K.; Brady, L.J. Characterization of hepatic carnitine palmitoyltransferase. Use of bromoacyl derivatives and antibodies (1987), Biochem. J., 241, 751-757.
[Bartlett 1984] Bartlett, K.; Sherratt, H.S.A.; Turnbull, D.M. Inhibition of hepatic and skeletal muscle carnitine palmitoyltransferase I by 2[5(4-chlorophenyl)pentyl]-oxirane-2-carbonyl-CoA (1984), Biochem. Soc. Trans., 12, 688-689.
[Cook 1984] Cook, G.A. Differences in the sensitivity of carnitine palmitoyltransferase to inhibition by malonyl-CoA are due to differences in Ki values (1984), J. Biol. Chem., 259, 12030-12033.
[Brosnan 1973] Brosnan, J.T.; Kopec, B.; Fritz, I.B. The localization of carnitine palmitoyltransferase on the inner membrane of bovine liver mitochondria (1973), J. Biol. Chem., 248, 4075-4082.
[Paulson 1984] Paulson, D.J.; Ward, K.M.; Shug, A.L. Malonyl CoA inhibition of carnitine palmityltransferase in rat heart mitochondria (1984), FEBS Lett., 176, 381-384.
[Pande 1986] Pande, S.V.; Murthy, M.S.R.; Noel, H. Differential effects of phosphatidylcholine and cardiolipin on carnitine palmitoyltransferase activity (1986), Biochim. Biophys. Acta, 877, 223-230.
[Saggerson 1982] Saggerson, E.D.; Carpenter, C.A. Sensitivity of brown-adipose-tissue carnitine palmitoyltransferase to inhibition by malonyl-CoA (1982), Biochem. J., 204, 373-375.
[Stephens 1983] Stephens, T.W.; Cook, G.A.; Harris, R.A. Effect of pH on malonyl-CoA inhibition of carnitine palmitoyltransferase I (1983), Biochem. J., 212, 521-524.
[McCormick 1983a] McCormick, K.; Notar-Francesco, V.J. Importance of albumin binding in the assay for carnitine palmitoyltransferase (1983), Biochem. J., 216, 495-498.
[McCormick 1983b] McCormick, K.; Notar-Francesco, V.J.; Sriwatanakul, K. Inhibition by acetyl-CoA of hepatic carnitine acyltransferase and fatty acid oxidation (1983), Biochem. J., 216, 499-502.
[Bergstrom 1980] Bergstrom, J.D.; Reitz, R.C. Studies on carnitine palmitoyl transferase: the similar nature of CPTi (inner form) and CPTo (outer form) (1980), Arch. Biochem. Biophys., 204, 71-79.
[Finocchiaro 1990] Finocchiaro, G.; Colombo, I.; DiDonato, S. Purification, characterization and partial amino acid sequences of carnitine palmitoyl-transferase from human liver (1990), FEBS Lett., 274, 163-166.
[Declercq 1987] Declercq, P.E.; Falck, J.R.; Kuwajima, M.; Tyminski, H.; Foster, D.W.; McGarry, J.D. Characterization of the mitochondrial carnitine palmitoyltransferase enzyme system. I. Use of inhibitors (1987), J. Biol. Chem., 262, 9812-9821.
[Woeltje 1990b] Woeltje, K.F.; Esser, V.; Weis, B.C.; Cox, W.F.; Schroeder, J.G.; Liao, S.L.; Foster, D.W.; McGarry, J.D. Inter-tissue and inter-species characteristics of the mitochondrial carnitine palmitoyltransferase enzyme system (1990), J. Biol. Chem., 265, 10714-10719.
[Lund 1987] Lund, H. Carnitine palmitoyltransferase: characterization of a labile detergent-extracted malonyl-CoA-sensitive enzyme from rat liver mitochondria (1987), Biochim. Biophys. Acta, 918, 67-75.
[Kopec 1973] Kopec, B.; Fritz, I.B. Comparison of properties of carnitine palmitoyltransferase I with those of carnitine palmitoyltransferase II, and preparation of antibodies to carnitine palmitoyltransferases (1973), J. Biol. Chem., 248, 4069-4074.
[Woldegiorgis 1985] Woldegiorgis, G.; Bremer, J.; Shrago, E. Substrate inhibition of carnitine palmitoyltransferase by palmitoyl-CoA and activation by phospholipids and proteins (1985), Biochim. Biophys. Acta, 837, 135-140.
[Weis 1994] Weis, B.C.; Cowan, A.T.; Brown, N.; Foster, D.W.; McGarry, J.D. Use of a selective inhibitor of liver carnitine palmitoyltransferase I (CPT I) allows quantification of its contribution to total CPT I activity in rat heart. Evidence that the dominant cardiac CPT I isoform is identical to the skeletal muscle enzyme (1994), J. Biol. Chem., 269, 26443-26448.
[Kashfi 1994] Kashfi, K.; Mynatt, R.L.; Cook, G.A. Hepatic carnitine palmitoyltransferase-I has two independent inhibitory binding sites for regulation of fatty acid oxidation (1994), Biochim. Biophys. Acta, 1212, 245-252.
[Singh 1995] Singh, H.; Poulos, A. Substrate specificity of rat liver mitochondrial carnitine palmitoyl transferase I: evidence against alpha-oxidation of phytanic acid in rat liver mitochondria (1995), FEBS Lett., 359, 179-183.
[Johnson 1995] Johnson, T.M.; Mann, W.R.; Dragland, C.J.; Anderson, R.C.; Nemecek, G.M.; Bell, P.A. Over-expression and characterization of active recombinant rat liver carnitine palmitoyltransferase II using baculovirus (1995), Biochem. J., 309, 689-693.
[Zhu 1997] Zhu, H.; Shi, J.; Cregg, J.M.; Woldegiorgis, G. Reconstitution of highly expressed human heart muscle carnitine palmitoyltransferase I (1997), Biochem. Biophys. Res. Commun., 239, 498-502.
[De Vries 1997] De Vries, Y.; Arvidson, D.N.; Waterham, H.R.; Cregg, J.M.; Woldegiorgis, G. Functional characterization of mitochondrial carnitine palmitoyltransferases I and II expressed in the yeast Pichia pastoris (1997), Biochemistry, 36, 5285-5292.
[Brown 1997] Brown, N.F.; Hill, J.K.; Esser, V.; Kirkland, J.L.; Corkey, B.E.; Foster, D.W.; McGarry, J.D. Mouse white adipocytes and 3T3-L1 cells display an anomalous pattern of carnitine palmitoyltransferase (CPT) I isoform expression during differentiation. Inter-tissue and inter-species expression of CPT I and CPT II enzymes (1997), Biochem. J., 327, 225-231.
[Schmidt 1998] Schmidt, I.; Herpin, P. Carnitine palmitoyltransferase I (CPT I) activity and its regulation by malonyl-CoA are modulated by age and cold exposure in skeletal muscle mitochondria from newborn pigs (1998), J. Nutr., 128, 886-893.
[Nic a'Bhaird 1998] Nic a'Bhaird, N.; Yankovskaya, V.; Ramsay, R.R. Active sites residues of beef liver carnitine octanoyltransferase (COT) and carnitine palmitoyltransferase (CPT-II) (1998), Biochem. J., 330, 1029-1036.
[Prip-Buus 1998] Prip-Buus, C.; Cohen, I.; Kohl, C.; Esser, V.; McGarry, J.D.; Girard, J. Topological and functional analysis of the rat liver carnitine palmitoyltransferase 1 expressed in Saccharomyces cerevisiae (1998), FEBS Lett., 429, 173-178.
[Hertel 1999] Hertel, K.; Gellerich, F.N.; Hein, W.; Zierz, S. Kinetic investigation of carnitine palmitoyltransferases in homogenates of human skeletal muscle using L-amino-carnitine and malonyl-CoA (1999), Adv. Exp. Med. Biol., 466, 87-93.
[Jackson 2000] Jackson, V.N.; Cameron, J.M.; Fraser, F.; Zammit, V.A.; Price, N.T. Use of six chimeric proteins to investigate the role of intramolecular interactions in determining the kinetics of carnitine palmitoyltransferase I isoforms (2000), J. Biol. Chem., 275, 19560-19566.
[Masterson 2000] Masterson, C.; Wood, C. Carnitine palmitoyltransferases in pea leaf chloroplasts: partial purification, location, and properties (2000), Can. J. Bot., 78, 328-335.
[Eaton 2001] Eaton, S.; Fukumoto, K.; Paladio Duran, N.; Pierro, A.; Spitz, L.; Quant, P.A.; Bartlett, K. Carnitine palmitoyl transferase I and the control of myocardial beta-oxidation flux (2001), Biochem. Soc. Trans., 29, 245-250.
[Nicot 2001] Nicot, C.; Hegardt, F.G.; Woldegiorgis, G.; Haro, D.; Marrero, P.F. Pig liver carnitine palmitoyltransferase I, with low Km for carnitine and high sensitivity to malonyl-CoA inhibition, is a natural chimera of rat liver and muscle enzymes (2001), Biochemistry, 40, 2260-2266.
[Abo-Hashema 2001] Abo-Hashema, K.A.H.; Cake, M.H.; Lukas, M.A.; Knudsen, J. The interaction of acyl-CoA with acyl-CoA binding protein and carnitine palmitoyltransferase I (2001), Int. J. Biochem. Cell Biol., 33, 807-815.
[Haap 2002] Haap, M.; Thamer, C.; Machann, J.; Tschritter, O.; Loblein, K.; Kellerer, M.; Schick, F.; Jacob, S.; Haring, H.U.; Stumvoll, M. Metabolic characterization of a woman homozygous for the Ser113Leu missense mutation in carnitine palmitoyl transferase II (2002), J. Clin. Endocrinol. Metab., 87, 2139-2143.
[Colquhoun 2002] Colquhoun, A. Gamma-linolenic acid alters the composition of mitochondrial membrane subfractions, decreases outer mitochondrial membrane binding of hexokinase and alters carnitine palmitoyltransferase I properties in the Walker 256 rat tumour (2002), Biochim. Biophys. Acta, 1583, 74-84.
[Nicot 2002] Nicot, C.; Relat, J.; Woldegiorgis, G.; Haro, D.; Marrero, P.F. Pig liver carnitine palmitoyltransferase: chimera studies show that both the N- and C-terminal regions of the enzyme are important for the unusual high malonyl-CoA sensitivity (2002), J. Biol. Chem., 277, 10044-10049.
[McGarry 2000] McGarry, J.D.; Brown, N.F. Reconstitution of purified, active and malonyl-CoA-sensitive rat liver carnitine palmitoyltransferase I: relationship between membrane environment and malonyl-CoA sensitivity (2000), Biochem. J., 349, 179-187.
[Bieber 1986] Bieber, L.L.; Fiol, C. Purification and assay of carnitine acyltransferases (1986), Methods Enzymol., 123, 276-284.
[Zhu 2003] Zhu, H.; Shi, J.; Treber, M.; Dai, J.; Arvidson, D.N.; Woldegiorgis, G. Substitution of glutamate-3, valine-19, leucine-23, and serine-24 with alanine in the N-terminal region of human heart muscle carnitine palmitoyltransferase I abolishes malonyl CoA inhibition and binding (2003), Arch. Biochem. Biophys., 413, 67-74.
[Broadway 2003] Broadway, N.M.; Pease, R.J.; Birdsey, G.; Shayeghi, M.; Turner, N.A.; David Saggerson, E. The liver isoform of carnitine palmitoyltransferase 1 is not targeted to the endoplasmic reticulum (2003), Biochem. J., 370, 223-231.
[Napal 2003] Napal, L.; Dai, J.; Treber, M.; Haro, D.; Marrero, P.F.; Woldegiorgis, G. A single amino acid change (substitution of the conserved Glu-590 with alanine) in the C-terminal domain of rat liver carnitine palmitoyltransferase I increases its malonyl-CoA sensitivity close to that observed with the muscle isoform of the enzyme (2003), J. Biol. Chem., 278, 34084-34089.
[Morillas 2003] Morillas, M.; Gomez-Puertas, P.; Bentebibel, A.; Selles, E.; Casals, N.; Valencia, A.; Hegardt, F.G.; Asins, G.; Serra, D. Identification of conserved amino acid residues in rat liver carnitine palmitoyltransferase I critical for malonyl-CoA inhibition (2003), J. Biol. Chem., 278, 9058-9063.
[Kerner 2004] Kerner, J.; Distler, A.M.; Minkler, P.; Parland, W.; Peterman, S.M.; Hoppel, C.L. Phosphorylation of rat liver mitochondrial carnitine palmitoyltransferase-I: effect on the kinetic properties of the enzyme (2004), J. Biol. Chem., 279, 41104-41113.
[Lin 2003] Lin, X.; Odle, J. Changes in kinetics of carnitine palmitoyltransferase in liver and skeletal muscle of dogs (Canis familiaris) throughout growth and development (2003), J. Nutr., 133, 1113-1119.
[Bruce 2007] Bruce, C.R.; Brolin, C.; Turner, N.; Cleasby, M.E.; van der Leij, F.R.; Cooney, G.J.; Kraegen, E.W. Overexpression of carnitine palmitoyltransferase I in skeletal muscle in vivo increases fatty acid oxidation and reduces triacylglycerol esterification (2007), Am. J. Physiol. Endocrinol. Metab., 292, E1231-E1237.
[Bentebibel 2006] Bentebibel, A.; Sebastian, D.; Herrero, L.; Lopez-Vinas, E.; Serra, D.; Asins, G.; Gomez-Puertas, P.; Hegardt, F.G. Novel effect of C75 on carnitine palmitoyltransferase I activity and palmitate oxidation (2006), Biochemistry, 45, 4339-4350.
[Tamaoki 2002] Tamaoki, Y.; Kimura, M.; Hasegawa, Y.; Iga, M.; Inoue, M.; Yamaguchi, S. A survey of Japanese patients with mitochondrial fatty acid beta-oxidation and related disorders as detected from 1985 to 2000 (2002), Brain Dev., 24, 675-680.
[Kuhajda 2007] Kuhajda, F.P.; Ronnett, G.V. Modulation of carnitine palmitoyltransferase-1 for the treatment of obesity (2007), Curr. Opin. Investig. Drugs, 8, 312-317.
[Shin 2006] Shin, E.S.; Cho, S.Y.; Lee, E.H.; Lee, S.J.; Chang, I.S.; Lee, T.R. Positive regulation of hepatic carnitine palmitoyl transferase 1A (CPT1A) activities by soy isoflavones and L-carnitine (2006), Eur. J. Nutr., 45, 159-164.
[Liu 2005] Liu, H.; Zheng, G.; Treber, M.; Dai, J.; Woldegiorgis, G. Cysteine-scanning mutagenesis of muscle carnitine palmitoyltransferase I reveals a single cysteine residue (Cys-305) is important for catalysis (2005), J. Biol. Chem., 280, 4524-4531.
[Lopez-Vinas 2007] Lopez-Vinas, E.; Bentebibel, A.; Gurunathan, C.; Morillas, M.; de Arriaga, D.; Serra, D.; Asins, G.; Hegardt, F.G.; Gomez-Puertas, P. Definition by functional and structural analysis of two malonyl-CoA sites in carnitine palmitoyltransferase 1A (2007), J. Biol. Chem., 282, 18212-18224.
[Lyvers Peffer 2007] Lyvers Peffer, P.; Lin, X.; Jacobi, S.K.; Gatlin, L.A.; Woodworth, J.; Odle, J. Ontogeny of carnitine palmitoyltransferase I activity, carnitine-Km, and mRNA abundance in pigs throughout growth and development (2007), J. Nutr., 137, 898-903.
[Lin 2005] Lin, X.; House, R.; Odle, J. Ontogeny and kinetics of carnitine palmitoyltransferase in liver and skeletal muscle of the domestic felid (Felis domestica) (2005), J. Nutr. Biochem., 16, 331-338.
[Doh 2005] Doh, K.O.; Kim, Y.W.; Park, S.Y.; Lee, S.K.; Park, J.S.; Kim, J.Y. Interrelation between long-chain fatty acid oxidation rate and carnitine palmitoyltransferase 1 activity with different isoforms in rat tissues (2005), Life Sci., 77, 435-443.
[Ratheiser 1991] Ratheiser, K.; Schneeweiss, B.; Waldhaeusl, W.; Fasching, P.; Korn, A Nowotny, P.; Rohac, M.; Wolf, H.P.O.: Inhibition by etomoxir of carnitine palmitoyltransferase I reduces hepatic glucose production and plasma lipids in non-insulin-dependent diabetes mellitus (1991), Metabolism, 40, 1185-1190.
[Wolfgang 2006] Wolfgang, M.J.; Kurama, T.; Dai, Y.; Suwa, A.; Asaumi, M.; Matsumoto, S.; Cha, S.H.; Shimokawa, T.; Lane, M.D. The brain-specific carnitine palmitoyltransferase-1c regulates energy homeostasis (2006), Proc. Natl. Acad. Sci. USA, 103, 7282-7287.
[Morash 2008] Morash, A.J.; Kajimura, M.; McClelland, G.B. Intertissue regulation of carnitine palmitoyltransferase I (CPTI): mitochondrial membrane properties and gene expression in rainbow trout (Oncorhynchus mykiss) (2008), Biochim. Biophys. Acta, 1778, 1382-1389.
[Sorokina 2007] Sorokina, N.; ODonnell, J.M.; McKinney, R.D.; Pound, K.M.; Woldegiorgis, G.; LaNoue, K.F.; Ballal, K.; Taegtmeyer, H.; Buttrick, P.M.; Lewandowski, E.D. Recruitment of compensatory pathways to sustain oxidative flux with reduced carnitine palmitoyltransferase I activity characterizes inefficiency in energy metabolism in hypertrophied hearts (2007), Circulation, 115, 2033-2041.
[Okere 2007] Okere, I.C.; Chandler, M.P.; McElfresh, T.A.; Rennison, J.H.; Kung, T.A.; Hoit, B.D.; Ernsberger, P.; Young, M.E.; Stanley, W.C. Carnitine palmitoyl transferase-I inhibition is not associated with cardiac hypertrophy in rats fed a high-fat diet (2007), Clin. Exp. Pharmacol. Physiol., 34, 113-119.
[Sierra 2008] Sierra, A.Y.; Gratacos, E.; Carrasco, P.; Clotet, J.; Urena, J.; Serra, D.; Asins, G.; Hegardt, F.G.; Casals, N. CPT1c is localized in endoplasmic reticulum of neurons and has carnitine palmitoyltransferase activity (2008), J. Biol. Chem., 283, 6878-6885.
[Kuroda 2007] Kuroda, T.; Hirota, H.; Fujio, Y.; Sugiyama, S.; Masaki, M.; Hiramoto, Y.; Shioyama, W.; Okamoto, K.; Hori, M.; Yamauchi-Takihara, K. Carbacyclin induces carnitine palmitoyltransferase-1 in cardiomyocytes via peroxisome proliferator-activated receptor (PPAR) delta independent of the IP receptor signaling pathway (2007), J. Mol. Cell. Cardiol., 43, 54-62.
[Sadana 2007] Sadana, P.; Zhang, Y.; Song, S.; Cook, G.A.; Elam, M.B.; Park, E.A. Regulation of carnitine palmitoyltransferase I (CPT-Ialpha) gene expression by the peroxisome proliferator activated receptor gamma coactivator (PGC-1) isoforms (2007), Mol. Cell. Endocrinol., 267, 6-16.
[Yamazaki 2008] Yamazaki, N.; Matsuo, T.; Kurata, M.; Suzuki, M.; Fujiwaki, T.; Yamaguchi, S.; Terada, H.; Shinohara, Y. Substitutions of three amino acids in human heart/muscle type carnitine palmitoyltransferase I caused by single nucleotide polymorphisms (2008), Biochem. Genet., 46, 54-63.
[Matsuo 2010] Matsuo, T.; Yamamoto, A.; Yamamoto, T.; Otsuki, K.; Yamazaki, N.; Kataoka, M.; Terada, H.; Shinohara, Y. Replacement of C305 in Heart/Muscle-Type Isozyme of Human Carnitine Palmitoyltransferase I with Aspartic Acid and Other Amino Acids (2010), Biochem. Genet., 48, 193-201.
[Akkaoui 2009] Akkaoui, M.; Cohen, I.; Esnous, C.; Lenoir, V.; Sournac, M.; Girard, J.; Prip-Buus, C. Modulation of the hepatic malonyl-CoA-carnitine palmitoyltransferase 1A partnership creates a metabolic switch allowing oxidation of de novo fatty acids (2009), Biochem. J., 420, 429-438.
[Rufer 2009] Rufer, A.C.; Thoma, R.; Hennig, M. Structural insight into function and regulation of carnitine palmitoyltransferase (2009), Cell. Mol. Life Sci., 66, 2489-2501.
[Lavarias 2009] Lavarias, S.; Pasquevich, M.Y.; Dreon, M.S.; Heras, H. Partial characterization of a malonyl-CoA-sensitive carnitine O-palmitoyltransferase I from Macrobrachium borellii (Crustacea: Palaemonidae) (2009), Comp. Biochem. Physiol. B, 152, 364-369.
[Morash 2009] Morash, A.J.; Bureau, D.P.; McClelland, G.B. Effects of dietary fatty acid composition on the regulation of carnitine palmitoyltransferase (CPT) I in rainbow trout (Oncorhynchus mykiss) (2009), Comp. Biochem. Physiol. B, 152, 85-93.
[Relat 2009] Relat, J.; Pujol-Vidal, M.; Haro, D.; Marrero, P.F. A characteristic Glu17 residue of pig carnitine palmitoyltransferase 1 is responsible for the low Km for carnitine and the low sensitivity to malonyl-CoA inhibition of the enzyme (2009), FEBS J., 276, 210-218.
[Roomets 2008] Roomets, E.; Kivelae, T.; Tyni, T. Carnitine palmitoyltransferase I and Acyl-CoA dehydrogenase 9 in retina: insights of retinopathy in mitochondrial trifunctional protein defects (2008), Invest. Ophthalmol. Vis. Sci., 49, 1660-1664.
[Zammit 2008] Zammit, V. Carnitine palmitoyltransferase 1: central to cell function (2008), IUBMB Life, 60, 347-354.
[Price 2010] Price, N.T.; Jackson, V.N.; Muller, J.; Moffat, K.; Borthwick, K.L.; Orton, T.; Zammit, V.A. Alternative exon usage in the single carnitine palmitoyltransferase 1 (CPT 1) gene of drosophila generates functional diversity in the kinetic properties of the enzyme. Differential expression of alternatively spliced variants in drosophila tissues (2010), J. Biol. Chem., 285, 7857-7865.
[Wolfgang 2008] Wolfgang, M.J.; Cha, S.H.; Millington, D.S.; Cline, G.; Shulman, G.I.; Suwa, A.; Asaumi, M.; Kurama, T.; Shimokawa, T.; Lane, M.D. Brain-specific carnitine palmitoyl-transferase-1c: role in CNS fatty acid metabolism, food intake, and body weight (2008), J. Neurochem., 105, 1550-1559.
[Xi 2008] Xi, L.; Brown, K.; Woodworth, J.; Shim, K.; Johnson, B.; Odle, J. Maternal dietary L-carnitine supplementation influences fetal carnitine status and stimulates carnitine palmitoyltransferase and pyruvate dehydrogenase complex activities in swine (2008), J. Nutr., 138, 2356-2362.
[Bi 2009] Bi, Y.; Cai, M.; Liang, H.; Sun, W.; Li, X.; Wang, C.; Zhu, Y.; Chen, X.; Li, M.; Weng, J. Increased carnitine palmitoyl transferase 1 expression and decreased sterol regulatory element-binding protein 1c expression are associated with reduced intramuscular triglyceride accumulation after insulin therapy in high-fat-diet and streptozotocin-indu (2009), Metab. Clin. Exp., 58, 779-786.
[Sharma 2010] Sharma, V.; Abraham, T.; So, A.; Allard, M.; McNeill, J. Functional effects of protein kinases and peroxynitrite on cardiac carnitine palmitoyltransferase-1 in isolated mitochondria (2010), Mol. Cell. Biochem., 337, 223-237.
[Greenberg 2009] Greenberg, C.R.; Dilling, L.A.; Thompson, G.R.; Seargeant, L.E.; Haworth, J.C.; Phillips, S.; Chan, A.; Vallance, H.D.; Waters, P.J.; Sinclair, G.; Lillquist, Y.; Wanders, R.J.; Olpin, S.E. The paradox of the carnitine palmitoyltransferase type Ia P479L variant in Canadian Aboriginal populations (2009), Mol. Genet. Metab., 96, 201-207.
[Lin 2010] Lin, X.; Shim, K.; Odle, J. Carnitine palmitoyltransferase I control of acetogenesis, the major pathway of fatty acid {beta}-oxidation in liver of neonatal swine (2010), Am. J. Physiol. Regul. Integr. Comp. Physiol., 298, R1435-R1443.
[Lee 2011] Lee, K.; Kerner, J.; Hoppel, C.L. Mitochondrial carnitine palmitoyltransferase 1a (CPT1a) is part of an outer membrane fatty acid transfer complex (2011), J. Biol. Chem., 286, 25655-25662.
[Price 2011] Price, E.R.; Staples, J.F.; Milligan, C.L.; Guglielmo, C.G. Carnitine palmitoyl transferase activity and whole muscle oxidation rates vary with fatty acid substrate in avian flight muscles (2011), J. Comp. Physiol. B, 181, 565-573.
[Hostetler 2011] Hostetler, H.A.; Lupas, D.; Tan, Y.; Dai, J.; Kelzer, M.S.; Martin, G.G.; Woldegiorgis, G.; Kier, A.B.; Schroeder, F. Acyl-CoA binding proteins interact with the acyl-CoA binding domain of mitochondrial carnitine palmitoyl transferase I (2011), Mol. Cell. Biochem., 355, 135-148.
[Hada 2012] Hada, T.; Kato, Y.; Obana, E.; Yamamoto, A.; Yamazaki, N.; Hashimoto, M.; Yamamoto, T.; Shinohara, Y. Comparison of two expression systems using COS7 cells and yeast cells for expression of heart/muscle-type carnitine palmitoyltransferase 1 (2012), Protein Expr. Purif., 82, 192-196.
[Hada 2014] Hada, T.; Yamamoto, T.; Yamamoto, A.; Ohkura, K.; Yamazaki, N.; Takiguchi, Y.; Shinohara, Y. Comparison of the catalytic activities of three isozymes of carnitine palmitoyltransferase 1 expressed in COS7 cells (2014), Appl. Biochem. Biotechnol., 172, 1486-1496.
[Lu 2016] Lu, K.L.; Zhang, D.D.; Wang, L.N.; Xu, W.N.; Liu, W.B. Molecular characterization of carnitine palmitoyltransferase IA in Megalobrama amblycephala and effects on its expression of feeding status and dietary lipid and berberine (2016), Comp. Biochem. Physiol. B, 191, 20-25.
[Hu 2015] Hu, W.; Luo, Z.; Mai, K.S.; Liu, C.X.; Zheng, J.L. Ontogeny and kinetics of carnitine palmitoyltransferase I in hepatopancreas and skeletal muscle of grass carp (Ctenopharyngodon idella) (2015), Fish Physiol. Biochem., 41, 1393-1401.
[Setoyama 2013] Setoyama, D.; Fujimura, Y.; Miura, D. Metabolomics reveals that carnitine palmitoyltransferase-1 is a novel target for oxidative inactivation in human cells (2013), Genes Cells, 18, 1107-1119.
[Liu 2014] Liu, C.X.; Luo, Z.; Hu, W.; Tan, X.Y.; Zheng, J.L.; Chen, Q.L.; Zhu, Q.L. Kinetics of carnitine palmitoyltransferase I (CPT I) in Chinese sucker (Myxocyprinus asiaticus) change with its development (2014), Lipids, 49, 173-181.
[Console 2014] Console, L.; Giangregorio, N.; Indiveri, C.; Tonazzi, A. Carnitine/acylcarnitine translocase and carnitine palmitoyltransferase 2 form a complex in the inner mitochondrial membrane (2014), Mol. Cell. Biochem., 394, 307-314.
[Pucci 2016] Pucci, S.; Zonetti, M.J.; Fisco, T.; Polidoro, C.; Bocchinfuso, G.; Palleschi, A.; Novelli, G.; Spagnoli, L.G.; Mazzarelli, P. Carnitine palmitoyl transferase-1A (CPT1A): a new tumor specific target in human breast cancer (2016), Oncotarget, 12, 19982-19996.
[Wang 2019] Wang, C.C.; Si, L.F.; Li, W.Y.; Zheng, J.L. A functional gene encoding carnitine palmitoyltransferase 1 and its transcriptional and kinetic regulation during fasting in large yellow croaker (2019), Comp. Biochem. Physiol. B, 231, 26-33 .
[Yao 2018] Yao, C.H.; Liu, G.Y.; Wang, R.; Moon, S.H.; Gross, R.W.; Patti, G.J. Identifying off-target effects of etomoxir reveals that carnitine palmitoyltransferase I is essential for cancer cell proliferation independent of beta-oxidation (2018), PLoS Biol., 16, e2003782 .
[Calderon-Dominguez 2016] Calderon-Dominguez, M.; Sebastian, D.; Fucho, R.; Weber, M.; Mir, J.F.; Garcia-Casarrubios, E.; Obregon, M.J.; Zorzano, A.; Valverde, A.M.; Serra, D.; Herrero, L. Carnitine palmitoyltransferase 1 increases lipolysis, UCP1 protein expression and mitochondrial activity in brown adipocytes (2016), PLoS ONE, 11, e0159399 .